# GTP cyclohydrolase 1 (folE, b2153, UniProt P0A6T5); also called GTP cyclohydrolase I, GTP-CH-I

Organism: Escherichia coli K-12 MG1655
EC: 3.5.4.16
Location: Cytoplasmic
General function: Involved in GTP cyclohydrolase I activity
Specific function: GTP + H(2)O = formate + 2-amino-4-hydroxy-6- (erythro-1,2,3-trihydroxypropyl)-dihydropteridine triphosphate

## Reactions
Guanosine triphosphate + Water => Formic acid + 2-amino-4-hydroxy-6-(erythro-1,2,3-trihydroxypropyl)-dihydropteridine triphosphate

## Metabolites
2,5-Diamino-6-(5'-phosphoribosylamino)-4-pyrimidineone; 2,5-Diamino-6-(5'-triphosphoryl-3',4'-trihydroxy-2'-oxopentyl)-amino-4-oxopyrimidine; 2,5-Diamino-6-hydroxy-4-(5-phosphoribosylamino)pyrimidine; 2,5-Diaminopyrimidine nucleoside triphosphate; 7,8-dihydroneopterin 3'-triphosphate; Dihydroneopterin triphosphate; Formamidopyrimidine nucleoside triphosphate; Formic acid; Guanosine triphosphate; Hydrogen ion; Water

## Gene Ontology
Component: cell part; cytoplasm; intracellular part
Function: catalytic activity; cyclohydrolase activity; GTP cyclohydrolase activity; GTP cyclohydrolase I activity; hydrolase activity; hydrolase activity, acting on carbon-nitrogen (but not peptide) bonds; hydrolase activity, acting on carbon-nitrogen (but not peptide) bonds, in cyclic amidines
Process: cellular aromatic compound metabolic process; cellular metabolic process; folic acid and derivative biosynthetic process; folic acid and derivative metabolic process; metabolic process; tetrahydrofolate biosynthetic process

## References
PMID 11087827, PMID 9278503, PMID 16738553, PMID 1665332, PMID 12297008, PMID 9298646, PMID 7663943, PMID 12559918, PMID 8304099, PMID 1459137